ACOT8: innate immunity interactions
Curated in InnateDB. Organism: Homo sapiens.

ISG15 interacts with ACOT8 (physical association). affinity chromatography technology, PMID 16009940; unspecified method, epithelial cell, cervical cancer cell line, PMID 16009940